TNF-alpha induced complex IIb (TNF induced cytosolic complex IIb)
Signalling relations curated in SPIKE. Organism: Homo sapiens.
forms in response to ligand binding (TNFalpha) to TNFR1, upon de-ubiquitination of Complex I by cezanne or CYLD, or loss/inhibition of cIAPs, components of complex II are released to the cytosol.  May lead to apoptosis (via caspase-8 activation) or necroptosis (via RIPK1/RIPK3)

- Complex with members: RIPK1, CFLAR, FADD, CASP8, RIPK3